Curated chemical-gene interactions, Comparative Toxicogenomics Database
Organism: Mus musculus

The compound results in increased activity of protein:
- Ache (PMID 29614332)

Interactions in context:
- ABCB1 protein results in increased export of the compound (PMID 14550684)

Compound: Doxepin (MeSH D004316)
